GSEA of 18 patients with CTEPH from the GEO database
The influence of the NRG1/ERBB4 signaling pathway on pulmonary artery endothelial cells. Jin‐Bo Huang, et al. Pulm Circ. 2024 Oct;14(4). PMC11475022, F6

GSEA of 18 patients with CTEPH from the GEO database. (a) GSEA identified five pathways significantly associated with high ERBB4 expression, including CHOLESTEROL HOMEOSTASIS, OXIDATIVE PHOSPHORYLATION, and FATTY ACID METABOLISM (p < 0.05). (b) Three pathways are significantly associated with the high ERBB4 expression group: fatty acid metabolism, oxidative phosphorylation, and cholesterol homeostasis. CTEPH, chronic thromboembolic pulmonary hypertension; GEO, Gene Expression Omnibus; GSEA, gene set enrichment analysis

Candidate Homo sapiens genes, from OCR of the figure and alias matching: CENPF, CTTN, CNTRL, SMC3, SSH2, ARHGEF12, GUSB, TH, ALDOC, APC, TNFRSF12A, CEP250, TUBGCP2, ADO, TRIO, PKD2, EBP, CDK13, ATRN, COL1A2, ABCC1, MAL, STARD4, NIPBL, HMGCS1, FADS2, FHL2, CYBA, BCKDHB, PTS, ALDOA, SMS, SURF1, SDHA, CRAT, MRPS30, ACADM, BLVRA, GAPDHS, CPT2, POP1, IDH2, MRPS15, VDAC2, DLAT
